A lipid-related gene of Danio rerio (LIPID MAPS Proteome Database).

EC Number: 3.2.1.46
Catalytic Activity: D-galactosyl-N-acylsphingosine + H(2)O = D- galactose + N-acylsphingosine.
Function: Hydrolyzes the galactose ester bonds of galactosylceramide, galactosylsphingosine, lactosylceramide, and monogalactosyldiglyceride. {ECO:0000250}.
Similarity: Belongs to the glycosyl hydrolase 59 family. {ECO:0000305}.
Subcellular Location: Lysosome {ECO:0000250}.
KEGG pathways: Lysosome; Metabolic pathways; Sphingolipid metabolism
GO function: galactosylceramidase activity (ISS)
GO process: carbohydrate metabolic process (IEA); galactosylceramide catabolic process (ISS)
GO component: lysosome (IDA)
Domains: Glycoside hydrolase superfamily; Glycoside hydrolase, catalytic domain; Glycoside hydrolase, family 59

Name of this entry: galca, galactosylceramidase a (Danio rerio).